A KEGG ortholog group

Diseases:
Dyggve-Melchior-Clausen disease (H00757)
Smith-McCort dysplasia (H02497)

Functional classification:
KEGG Orthology (KO) > Brite Hierarchies > Protein families: genetic information processing > Membrane trafficking
Membrane trafficking > Endoplasmic reticulum (ER) - Golgi transport > Others > Others

Name of this ortholog: dymeclin
KEGG ortholog K23951
Symbol: DYM

Genes in model organisms:
Homo sapiens (human): DYM
Mus musculus (house mouse): Dym
Drosophila melanogaster (fruit fly): CG8230
Caenorhabditis elegans (nematode): C47D12.2
Arabidopsis thaliana (thale cress): AT1G04200
Rattus norvegicus (rat): Dym
Danio rerio (zebrafish): dym
Oryza sativa japonica (Japanese rice): 4324715

References:
El Ghouzzi V et al. Mutations in a novel gene Dymeclin (FLJ20071) are responsible for Dyggve-Melchior-Clausen syndrome. Hum Mol Genet 12:357-64 (2003) doi:10.1093/hmg/ddg029
